Complex: ABCC9-KCNJ11-LDHA (muscle form) complex
Species: Homo sapiens
Database: CORUM
Description: The muscle form (M-LDH) (Muscle-L-lactate dehydrogenase A chain), but not heart form (H-LDH), of lactate dehydrogenase is directly physically associated with the sarcolemmal K(ATP) channel by interacting with the Kir6.2 subunit via its N-terminus and with the SUR2A subunit via its C-terminus. The presence of M-LDH in the channel protein complex was required for opening of KATP channels during ischemia and ischemia-resistant cellular phenotype. M-LDH is an integral part of the sarcolemmal KATP channel protein complex in vivo, where it couples the metabolic status of the cell with the KATP channels activity which, in turn, is essential for cell protection against ischemia.
Functions: regulation of potassium ion transmembrane transport
Disease: Kir6.2/SUR2A/M-LDH confer resistance to ischemia in A549 cells (PMID: 12145195).
Cell line: A549 cells
Purification: coimmunoprecipitation; molecular sieving
Reference: PMID 12145195

Subunits (3):
- ABCC9 (ATP binding cassette subfamily C member 9): ATP-binding cassette sub-family C member 9
- KCNJ11 (potassium inwardly rectifying channel subfamily J member 11): ATP-sensitive inward rectifier potassium channel 11
- LDHA (lactate dehydrogenase A): L-lactate dehydrogenase A chain
